Automatic matches of the figure's words to Homo sapiens gene names (unchecked): GPD1, GPD2, BDH1, ADH4

Caption: Two molecules of pyruvate are converted to one molecule of acetoin by α-acetolactate synthase (AlsS) and α-acetolactate decarboxylase (AlsD). Acetoin can be further reduced to 2,3-butanediol by 2,3-butanediol dehydrogenase (Bdh1). The water-forming NADH oxidase (NoxE) catalyzes the oxidation of NADH to NAD+ using oxygen as an electron acceptor. Dashed arrows indicate multiple enzymatic steps. The crosses represent blockage of the pathway by deleting the corresponding genes. DHAP, dihydroxyacetone phosphate; G3P, glycerol-3-phosphate; GAP, glyceraldehyde-3-phosphate.
Paper: Efficient production of acetoin in Saccharomyces cerevisiae by disruption of 2,3-butanediol dehydrogenase and expression of NADH oxidase. Sang-Jeong Bae, et al. Sci Rep. 2016;6:27667. PMC4899745, F1
Pathway figure: Efficient production of acetoin in Saccharomyces cerevisiae by disruption of 2,3-butanediol dehydrogenase and expression of NADH oxidase
